IL-10 possible signaling pathway in pain
Viral vector-mediated interleukin 10 for gene therapy on chronic pain. Megumi Kanao-Kanda, et al. Mol Pain. 2025;21(NA). PMC12665025, F1

The IL-10 possible signaling pathway in pain. IL-10 binding to its IL-10 receptor leads to the phosphorylation of STAT3. Phospho-STAT3 binds to STAT-binding elements of STAT3-responsive genes in the nucleus and induces the transcription of suppressor of cytokine signaling 3 (SOCS3). SOCS3 may inhibit the MAPK – NF-kB signal, leading to downregulation of proinflammatory molecular expression, finally reducing pain

Candidate Homo sapiens genes, from OCR of the figure and alias matching: STAT3, IL10, IL10RA, SOCS3
